Type: protein
Organism: Homo sapiens

Targets:
[this protein] destabilizes DIABLO by ubiquitination at Lys191, Lys62. PMID 31732561, PMID 23479728
[this protein] destabilizes HTRA2 by ubiquitination. PMID 23479728
[this protein] destabilizes MTX2 by ubiquitination. PMID 34584540
[this protein] destabilizes PIAS4 by ubiquitination; target modified by phosphorylation:Ser18;Thr783. PMID 27162139
[this protein] destabilizes SEPTIN4 by ubiquitination. PMID 23479728

Regulator: AREL1
Identifier: O15033
Protein name: Apoptosis-resistant E3 ubiquitin protein ligase 1